Pathway figure: Analyses of correlation network among microbiota, H2S production, and HE
Paper: Hydrogen Sulfide Protects Against Ammonia-Induced Neurotoxicity Through Activation of Nrf2/ARE Signaling in Astrocytic Model of Hepatic Encephalopathy. Xiaozhi Jin, et al. Front Cell Neurosci. 2020;14:573422. PMC7642620, F2
Automatic matches of the figure's words to Homo sapiens gene names (unchecked): PAPSS1, SAT1, SH2B2

Caption: Analyses of correlation network among microbiota, H2S production, and HE. If the correlation is negative, the connecting line is black with dashes, whereas if positive, it is black. The yellow node represents hepatic encephalopathy, whereas the red one is the microbial community Pseudomonas. The big blue box shows the H2S production including assimilatory sulfate reduction pathway and dissimilatory sulfate reduction and oxidation pathway. The little boxes in green or orange represent genes, and the ones in orange are highly correlated with Pseudomonas. It clearly indicates a positive correlation between Pseudomonas and H2S production as well as a negative correlation between HE and H2S production.
